In lung ischemia-reperfusion injury, MSC-EVs exert protective effects on lung tissue
From Brain to Lung: Emerging Insights into Mesenchymal Stem Cell-Derived Extracellular Vesicle-Associated Cargos in Ischemia-Reperfusion Injury. Yiqing Zhang, et al. J Inflamm Res. 2025;18(NA). PMC12396225, F2

In lung ischemia-reperfusion injury, MSC-EVs exert protective effects on lung tissue. BM-MSC-EVs suppress inflammatory responses by releasing miR-38, miR-335, TNF-α, IL-1β, and miR-21-5p. AD-MSCs-EVs inhibit inflammatory responses by releasing miR-206 to suppress the NF-κB pathway. hUC-MSCs-EVs reduce inflammation by inhibiting IL-17, TNF-α, CXCL1, HMGB1, and TNF-α. BM-MSCs-EVs inhibit pyroptosis by releasing miR-202-5p to regulate CMPK2. BM-MSC-EVs suppress apoptosis by releasing miR-335, miR-21-5p, and LncRNA-ZFAS1. AD-MSCs-EVs inhibit apoptosis by releasing miR-206 to suppress CXCL1

Text mining of the figure suggests these Homo sapiens genes: HMGB1, TLR4, CXCL1, CMPK2
